Kcnn4 (MGI:MGI:1277957)
GO-CAM causal activity model. Organism: Mus musculus.

Annotated activities:
- Kcnn4 has calcium-activated potassium channel activity; occurs in acinar cell; occurs in parotid gland [PMID 12388098]
- Kcnn4 has calcium-activated potassium channel activity [PMID 11724775]
- Kcnn4 acts causally upstream of or within phospholipid translocation (occurs in lymphocyte) [PMID 18097031]
- Kcnn4 acts causally upstream of or within saliva secretion [PMID 16873365]
- Kcnn4 acts causally upstream of or within positive regulation of protein secretion [PMID 11724775]
- Kcnn4 acts causally upstream of or within cell volume homeostasis (occurs in lymphocyte) [PMID 18097031]
- Kcnn4 has potassium channel activity; occurs in acinar cell; occurs in parotid gland [PMID 16873365]
Other statements:
- Kcnn4 (located in plasma membrane) [PMID 11724775]